BAZ2A (Homo sapiens): relations recorded in Comparative Toxicogenomics Database
This database curates links between chemicals and genes. Its gene-to-gene pairs are inferred by rule, often only because both genes are linked to the same chemical, so the cited papers may not show a direct effect.

BAZ2A has its expression controlled by INS [PMID 28628672].
BAZ2A is affected by 17beta-estradiol [PMID 16705744, 32145629]; 2,3,7,8-tetrachlorodibenzodioxine [PMID 20055451, 21296121]; 3-isobutyl-1-methyl-7H-xanthine [PMID 28628672]; Delta(9)-tetrahydrocannabinol [PMID 29691375]; FR900359 [PMID 37730182]; N(alpha)-methyl-L-tryptophan [PMID 31054353]; all-trans-retinoic acid [PMID 33167477]; bisphenol F [PMID 28628672]; caffeine [PMID 35688186]; calcitriol [PMID 16002434]; cisplatin [PMID 27594783]; coumarin [PMID 35688186]; coumestrol [PMID 19167446]; dexamethasone [PMID 28628672]; dicrotophos [PMID 28302478]; genistein [PMID 16705744]; hydrogen peroxide [PMID 20044591]; indometacin [PMID 28628672]; naphthoquinone [PMID 23811387]; ozone [PMID 35430440]; perfluorooctanoic acid [PMID 26879310]; sunitinib [PMID 31533062]; testosterone [PMID 33359661]; urethane [PMID 28818685].